MNXR149864: 7alpha,12alpha-dihydroxy-3-oxochol-4-enoate hydro-lyase

Reaction: 7alpha,12alpha-dihydroxy-3-oxochol-4-en-24-oate (MNXM735237) = 12alpha-hydroxy-3-oxochola-4,6-dien-24-oate (MNXM735910) + H2O (WATER)
Mass and charge balanced.
Compounds:
- 7alpha,12alpha-dihydroxy-3-oxochol-4-en-24-oate (MNXM735237; chebi:58803), C24H35O5, charge -1, SMILES C[C@H](CCC(=O)[O-])[C@H]1CC[C@H]2[C@@H]3[C@H](O)CC4=CC(=O)CC[C@]4(C)[C@H]3C[C@H](O)[C@]12C
- 12alpha-hydroxy-3-oxochola-4,6-dien-24-oate (MNXM735910; chebi:58804), C24H33O4, charge -1, SMILES C[C@H](CCC(=O)[O-])[C@H]1CC[C@H]2[C@@H]3C=CC4=CC(=O)CC[C@]4(C)[C@H]3C[C@H](O)[C@]12C
- H2O (WATER; mnx:WATER), H2O, charge 0, SMILES [H]O[H]
EC numbers: 4.2.1.106 (bile-acid 7alpha-dehydratase)

The same reaction in each source database:
- KEGG R07318 (7alpha,12alpha-dihydroxy-3-oxochol-4-enoate hydro-lyase): 7alpha,12alpha-Dihydroxy-3-oxochol-4-enoate <=> 12alpha-Hydroxy-3-oxochola-4,6-dienoate + H2O
- MetaCyc RXN-21336: 7alpha,12alpha-dihydroxy-3-oxochol-4-enoate => 12-alpha-hydroxy-3 oxochola-4,6-dienoate + H2O
- Rhea 65352: 7alpha,12alpha-dihydroxy-3-oxochol-4-en-24-oate = 12alpha-hydroxy-3-oxochola-4,6-dien-24-oate + H2O
- SABIO-RK 8493: 7alpha,12alpha-Dihydroxy-3-oxochol-4-enoate = H2O + 12alpha-Hydroxy-3-oxochola-4,6-dienoate
- ModelSEED rxn05066 (7alpha,12alpha-dihydroxy-3-oxochol-4-enoate hydro-lyase; 7alpha,12alpha-dihydroxy-3-oxochol-4-enoate hydro-lyase (12alpha-hydroxy-3-oxochola-4,6-dienoate-forming); R07318; bile-acid 7alpha-dehydratase): 7alpha,12alpha-Dihydroxy-3-oxochol-4-enoate = H2O + 12alpha-Hydroxy-3-oxochola-4,6-dienoate
